Organism: Mus musculus

Ligands in cell-cell communication lists:
- A0A0R4J001: listed by OmniPath ligrecextra; inhibition
- B1ASC1: listed by OmniPath ligrecextra; stimulation
- Cer1 (Cerberus): listed by OmniPath ligrecextra; inhibition
- Dkk1 (Dickkopf-related protein 1): listed by OmniPath ligrecextra; inhibition; PMID 11448771, 17804805, 22807036
- Dkk2 (Dickkopf-related protein 2): listed by OmniPath ligrecextra; inhibition
- Dkk4 (Dickkopf-related protein 4): listed by OmniPath ligrecextra; inhibition
- Draxin (Draxin): listed by OmniPath ligrecextra; inhibition
- Frzb (Secreted frizzled-related protein 3): listed by OmniPath ligrecextra; inhibition
- Igfbp4 (Insulin-like growth factor-binding protein 4): listed by OmniPath ligrecextra; inhibition
- Notum (Palmitoleoyl-protein carboxylesterase NOTUM): listed by OmniPath ligrecextra; inhibition
- Porcn (Protein-serine O-palmitoleoyltransferase porcupine): listed by OmniPath ligrecextra; stimulation
- Rspo2 (R-spondin-2): listed by OmniPath ligrecextra; stimulation
- Rspo3 (R-spondin-3): listed by OmniPath ligrecextra; stimulation
- Rspo4 (R-spondin-4): listed by OmniPath ligrecextra; stimulation
- Serpinf1 (Pigment epithelium-derived factor): listed by OmniPath ligrecextra; inhibition
- Sfrp1 (Secreted frizzled-related protein 1): listed by OmniPath ligrecextra; inhibition
- Sfrp2 (Secreted frizzled-related protein 2): listed by OmniPath ligrecextra; inhibition
- Sfrp4 (Secreted frizzled-related sequence protein 4): listed by OmniPath ligrecextra; inhibition
- Sost (Sclerostin): listed by OmniPath ligrecextra; inhibition
- Sostdc1 (Sclerostin domain-containing protein 1): listed by OmniPath ligrecextra; inhibition
- Wif1 (Wnt inhibitory factor 1): listed by OmniPath ligrecextra; inhibition

Receptor: Q8BQD1